MNXR159551: Monoacetylchitobiose-6-phosphate hydrolase

Reaction: N-monoacetylchitobiose 6'-phosphate + H2O = beta-D-glucosamine + N-acetyl-beta-D-glucosamine 6-phosphate
Not balanced or not checked.
Compounds:
- N-monoacetylchitobiose 6'-phosphate (MNXM1093350; biggM:mchtbs6p)
- H2O (WATER; mnx:WATER), H2O, charge 0, SMILES [H]O[H]
- beta-D-glucosamine (MNXM1105684; chebi:28393), C6H13NO5, charge 0, SMILES N[C@@H]1[C@@H](O)[C@H](O)[C@@H](CO)O[C@H]1O
- N-acetyl-beta-D-glucosamine 6-phosphate (MNXM1364174; chebi:58826), C8H14NO9P, charge -2, SMILES CC(=O)N[C@@H]1[C@@H](O)[C@H](O)[C@@H](COP(=O)([O-])[O-])O[C@H]1O

The same reaction in each source database:
- BiGG MC6PH (Monoacetylchitobiose-6-phosphate hydrolase): N-Acetyl-D-glucosamine 6-phosphate + D-Glucosamine = H2O H2O + N-monoacetylchitobiose 6'-phosphate
